Relations of Homo sapiens CCL3L3 in Comparative Toxicogenomics Database, through Pathway Commons
This database curates links between chemicals and genes. Its gene-to-gene pairs are inferred by rule, often only because both genes are linked to the same chemical, so the cited papers may not show a direct effect.

CCL3L3 has its expression controlled by ESR2 [PMID 20404318].
CCL3L3 is affected by 15-acetyldeoxynivalenol [PMID 23792671]; 17beta-estradiol [PMID 20404318]; Arsenic [PMID 16835338]; S-(1,2-dichlorovinyl)-L-cysteine [PMID 35811015]; Zinc deficiency [PMID 22171008]; aflatoxin B1 [PMID 27153756]; benzo[a]pyrene [PMID 30453624]; beta-naphthoflavone [PMID 32858204]; doxorubicin [PMID 29803840]; lipopolysaccharide [PMID 35811015]; malathion [PMID 37047231]; pioglitazone [PMID 30031879]; zoledronic acid [PMID 24714768].